T-LGL Survival Network 2011 (SBML model, repository sybila/biodivine-boolean-models) (part 3 of 3)

Publication: PMID 22102804

The blood cancer T cell large granular lymphocyte (T-LGL) leukemia is a chronic disease characterized by a clonal proliferation of cytotoxic T cells. As no curative therapy is yet known for this disease, identification of potential therapeutic targets is of immense importance. In this paper, we perform a comprehensive dynamical and structural analysis of a network model of this disease. By employing a network reduction technique, we identify the stationary states (fixed points) of the system, representing normal and diseased (T-LGL) behavior, and analyze their precursor states (basins of attraction) using an asynchronous Boolean dynamic framework. This analysis identifies the T-LGL states of 54 components of the network, out of which 36 (67%) are corroborated by previous experimental evidence and the rest are novel predictions. We further test and validate one of these newly identified states experimentally. Specifically, we verify the prediction that the node SMAD is over-active in leukemic T-LGL by demonstrating the predominant phosphorylation of the SMAD family members Smad2 and Smad3. Our systematic perturbation analysis using dynamical and structural methods leads to the identification of 19 potential therapeutic targets, 68% of which are corroborated by experimental evidence. The novel therapeutic targets provide valuable guidance for wet-bench experiments. In addition, we successfully identify two new candidates for engineering long-lived T cells necessary for the delivery of virus and cancer vaccines. Overall, this study provides a bird's-eye-view of the avenues available for identification of therapeutic targets for similar diseases through perturbation of the underlying signal transduction network.

- JAK [cytosol]: level 1 if S_55 = 1 and not (S_48 = 1 or S_53 = 1 or S_34 = 1) or S_16 = 1 and not (S_48 = 1 or S_53 = 1 or S_34 = 1) or S_12 = 1 and not (S_48 = 1 or S_53 = 1 or S_34 = 1) or S_44 = 1 and not (S_48 = 1 or S_53 = 1 or S_34 = 1); otherwise 0
   inputs: IFNG [cytosol] (activates), CD45 [extracellular] (inhibits), IL2RB [cytosol] (activates), Apoptosis [cytosol] (inhibits), SOCS [cytosol] (inhibits), IL2RA [cytosol] (activates), RANTES [cytosol] (activates)
   IFNG positively regulates JAK [1, 2, 8]. IL2RA positively regulates JAK [1, 3, 4, 8]. IL2RB positively regulates JAK [1, 6, 8]. RANTES positively regulates JAK [1, 7, 8]. CD45 negatively regulates JAK [1, 5, 8]. SOCS negatively regulates JAK [1, 8].Apoptosis negatively regulates JAK.
- MEK [cytosol]: level 1 if S_58 = 1 and not (S_48 = 1); otherwise 0
   inputs: RAS [cytosol] (activates), Apoptosis [cytosol] (inhibits)
   RAS positively regulates Mek [1, 2].Apoptosis negatively regulates MEK.
- GRB2 [cytosol]: level 1 if S_19 = 1 and not (S_48 = 1) or S_16 = 1 and not (S_48 = 1); otherwise 0
   inputs: ZAP70 [cytosol] (activates), IL2RB [cytosol] (activates), Apoptosis [cytosol] (inhibits)
   ZAP70 positively regulates Grb2 [1, 3]. IL2RB positively regulates Grb2 [1, 2, 3].Apoptosis negatively regulates Grb2.
- DISC [cytosol]: level 1 if S_2 = 1 and (S_20 = 1 or S_4 = 1 and S_10 = 1 or S_10 = 1 and not (S_52 = 1)) and not (S_48 = 1); otherwise 0
   inputs: Ceramide [cytosol] (activates), IL2 [cytosol] (activates), FasT [cytosol] (activates), Apoptosis [cytosol] (inhibits), FLIP [cytosol] (inhibits), Fas [cytosol] (activates)
   Ceramide positively regulates DISC [1, 6]. FasT in conjunction with either Fas or IL2 activates DISC [1, 2, 3, 4, 6]. FLIP negative regulates DISC [1, 5, 6].Apoptosis negatively regulates DISC [1].
- TBET [cytosol]: level 1 if S_22 = 1 and not (S_48 = 1) or S_27 = 1 and not (S_48 = 1); otherwise 0
   inputs: Apoptosis [cytosol] (inhibits), TBET [cytosol] (activates), JAK [cytosol] (activates)
   TBET positively regulates itself [1, 3]. JAK positively regulates TBET [1, 2, 3]. Apoptosis negatively regulates TBET.
- IL2RBT [cytosol]: level 1 if S_1 = 1 and S_27 = 1 and not (S_48 = 1); otherwise 0
   inputs: ERK [cytosol] (activates), TBET [cytosol] (activates), Apoptosis [cytosol] (inhibits)
   ERK and TBET in conjunction activates IL2RBT [1, 2, 3, 4, 5].Apoptosis negatively regulates IL2RBT.
- LCK [cytosol]: level 1 if S_53 = 1 and not (S_48 = 1) or S_31 = 1 and not (S_48 = 1 or S_19 = 1) or S_16 = 1 and not (S_48 = 1 or S_19 = 1); otherwise 0
   inputs: CD45 [extracellular] (activates), ZAP70 [cytosol] (inhibits), IL2RB [cytosol] (activates), Apoptosis [cytosol] (inhibits), TCR [cytosol] (activates)
   CD45 activates LCK [1, 2, 5, 8]. IL2RB activates LCK [1, 7, 8]. TCR activates LCK [1, 2, 4, 5, 6, 8]. ZAP70 negatively regulates LCK [1, 8]Apoptosis negatively regulates LCK.
- TCR [cytosol]: level 1 if S_14 = 1 and not (S_48 = 1 or S_18 = 1); otherwise 0
   inputs: CTLA4 [cytosol] (inhibits), Stimuli [extracellular] (activates), Apoptosis [cytosol] (inhibits)
   Stimuli positively regulates TCR [1, 2, 4]. CTLA4 and Apoptosis negatively regulate TCR [1, 3, 4].
- Cytoskeleton_signaling [cytosol]: level 1 if S_8 = 1 and not (S_48 = 1); otherwise 0
   inputs: Apoptosis [cytosol] (inhibits), FYN [cytosol] (activates)
   FYN positively regulates Cytoskeleton_signaling [1, 2].Apoptosis negatively regulates Cytoskeleton_signaling.
- SOCS [cytosol]: level 1 if S_22 = 1 and not (S_4 = 1 or S_48 = 1 or S_28 = 1); otherwise 0
   inputs: IL2 [cytosol] (inhibits), Apoptosis [cytosol] (inhibits), IL15 [extracellular] (inhibits), JAK [cytosol] (activates)
   JAK positively regulates SOCS [1, 2, 3]. IL15 negatively regulates SOCS [1, 3]. IL2 negatively regulates SOCS [1, 3]Apoptosis negatively regulates SOCS.
- PDGFR [cytosol]: level 1 if S_37 = 1 and not (S_48 = 1) or S_59 = 1 and not (S_48 = 1); otherwise 0
   inputs: PDGF [extracellular] (activates), S1P [cytosol] (activates), Apoptosis [cytosol] (inhibits)
   S1P positively regulates PDGFR [1, 2, 3]. PDGF positively regulates PDGFR [1, 2, 3]. Apoptosis negatively regulates PDGFR.
- IFNGT [cytosol]: level 1 if S_3 = 1 and not (S_48 = 1) or S_54 = 1 and not (S_48 = 1) or S_27 = 1 and not (S_48 = 1); otherwise 0
   inputs: NFAT [cytosol] (activates), Apoptosis [cytosol] (inhibits), TBET [cytosol] (activates), STAT3 [cytosol] (activates)
   STAT3 positively regulates IFNGT [1, 4]. NFAT positively regulates IFNGT [1, 2, 4]. TBET positively regulates IFNGT [1, 3, 4]. Apoptosis negatively regulates IFNGT .
- GAP [cytosol]: level 1 if S_35 = 1 and S_38 = 1 and not (S_48 = 1 or S_4 = 1 or S_28 = 1) or S_58 = 1 and not (S_48 = 1 or S_4 = 1 or S_28 = 1); otherwise 0
   inputs: IL2 [cytosol] (inhibits), PDGFR [cytosol] (activates), GAP [cytosol] (activates), RAS [cytosol] (activates), Apoptosis [cytosol] (inhibits), IL15 [extracellular] (inhibits)
   RAS positively regulates GAP [1, 2, 4]. GAP in conjunction with PDGFR positively regulate GAP [1, 3, 4]. Apoptosis negatively regulates GAP [1, 4]. IL15 negatively regulates GAP [1, 4]. IL2 negatively regulates GAP [1, 4].
- GZMB [cytosol]: level 1 if S_60 = 1 and S_55 = 1 and not (S_48 = 1) or S_27 = 1 and not (S_48 = 1); otherwise 0
   inputs: IFNG [cytosol] (activates), CREB [cytosol] (activates), Apoptosis [cytosol] (inhibits), TBET [cytosol] (activates)
   CREB in conjunction with IFNG positively regulate GZMB [1, 3]. TBET positively regulates GZMB [1, 2, 3]. Apoptosis negatively regulates GZMB.
- BclxL [cytosol]: level 1 if S_3 = 1 and not (S_7 = 1 or S_26 = 1 or S_39 = 1 or S_48 = 1) or S_17 = 1 and not (S_7 = 1 or S_26 = 1 or S_39 = 1 or S_48 = 1); otherwise 0
   inputs: DISC [cytosol] (inhibits), BID [cytosol] (inhibits), NFKB [cytosol] (activates), Apoptosis [cytosol] (inhibits), GZMB [cytosol] (inhibits), STAT3 [cytosol] (activates)
   STAT3 positively regulates Bclxl [1, 6]. NFKB positively regulates Bclxl [1, 4, 5, 6].
- TPL2 [cytosol]: level 1 if S_42 = 1 and S_50 = 1 and not (S_48 = 1) or S_32 = 1 and not (S_48 = 1); otherwise 0
   inputs: TNF [cytosol] (activates), TAX [extracellular] (activates), PI3K [cytosol] (activates), Apoptosis [cytosol] (inhibits)
   TAX positively regulates Tpl2 [1, 4, 5]. PI3K in conjunction with TNF positively regulates Tpl2 [1, 2, 3, 5]. Apoptosis negatively regulates Tpl2.
- PI3K [cytosol]: level 1 if S_35 = 1 and not (S_48 = 1) or S_58 = 1 and not (S_48 = 1); otherwise 0
   inputs: PDGFR [cytosol] (activates), RAS [cytosol] (activates), Apoptosis [cytosol] (inhibits)
   RAS or PDGFR independently positively regulate PI3K [1, 2, 3, 4].Apoptosis negatively regulates PI3K.
- MCL1 [cytosol]: level 1 if S_16 = 1 and S_42 = 1 and S_17 = 1 and S_3 = 1 and not (S_48 = 1 or S_26 = 1); otherwise 0
   inputs: DISC [cytosol] (inhibits), IL2RB [cytosol] (activates), PI3K [cytosol] (activates), NFKB [cytosol] (activates), Apoptosis [cytosol] (inhibits), STAT3 [cytosol] (activates)
   IL2RB, NFKB, PI3K, and STAT3 all in conjunction positively regulates MCL1 [1, 2, 3, 4, 5, 6, 7, 8, 9]. DISC negatively regulates MCL1 [9]. Apoptosis negatively regulates MCL1.
- IL2RA [cytosol]: level 1 if S_4 = 1 and S_57 = 1 and not (S_48 = 1 or S_44 = 1); otherwise 0
   inputs: IL2 [cytosol] (activates), Apoptosis [cytosol] (inhibits), IL2RAT [cytosol] (activates), IL2RA [cytosol] (inhibits)
   IL2 with IL2RAT positively regulates IL2RA [1, 3, 4].  Apoptosis negatively regulates IL2RA.
- P2 [cytosol]: level 1 if S_45 = 1 and not (S_23 = 1 or S_48 = 1) or S_55 = 1 and not (S_23 = 1 or S_48 = 1); otherwise 0
   inputs: IFNG [cytosol] (activates), Stimuli2 [extracellular] (inhibits), P2 [cytosol] (activates), Apoptosis [cytosol] (inhibits)
   IFNG positively regulates P2 [1, 2]. P2 positively regulates P2 [1, 2]. Sti
- SMAD [cytosol]: level 1 if S_11 = 1 and not (S_48 = 1); otherwise 0
   inputs: Apoptosis [cytosol] (inhibits), GPCR [cytosol] (activates)
   GPCR positively regulates SMAD [1, 2, 3].
- SPHK1 [cytosol]: level 1 if S_35 = 1 and not (S_48 = 1); otherwise 0
   inputs: PDGFR [cytosol] (activates), Apoptosis [cytosol] (inhibits)
   PDGFR positively regulates SPHK1 [1, 2, 3, 4]. Apoptosis negatively regulates SPHK1.
- Apoptosis [cytosol]: level 1 if S_5 = 1 or S_48 = 1; otherwise 0
   inputs: Caspase [cytosol] (activates), Apoptosis [cytosol] (activates)
   Apoptosis positively regulates Apoptosis [1, 2]. Caspase positively regulates Apoptosis [1, 2]
- TRADD [cytosol]: level 1 if S_50 = 1 and not (S_48 = 1 or S_51 = 1 or S_21 = 1); otherwise 0
   inputs: TNF [cytosol] (activates), IAP [cytosol] (inhibits), Apoptosis [cytosol] (inhibits), A20 [cytosol] (inhibits)
   TNF positively regulates TRADD [1, 4]]. A20 directly inhibits TRADD [1, 3, 4]. IAP directly inhibits TRADD [1, 2, 4]. Apoptosis negatively regulates TRADD.
- TNF [cytosol]: level 1 if S_17 = 1 and not (S_48 = 1); otherwise 0
   inputs: NFKB [cytosol] (activates), Apoptosis [cytosol] (inhibits)
   NFKB positively regulates TNF [1, 2, 3]. Apoptosis negatively regulates TNF.
- A20 [cytosol]: level 1 if S_17 = 1 and not (S_48 = 1); otherwise 0
   inputs: NFKB [cytosol] (activates), Apoptosis [cytosol] (inhibits)
   NFKB positively regulates A20 [1, 2]. Apoptosis negatively regulates A20.
- FLIP [cytosol]: level 1 if S_60 = 1 and S_55 = 1 and not (S_26 = 1 or S_48 = 1) or S_17 = 1 and not (S_26 = 1 or S_48 = 1); otherwise 0
   inputs: IFNG [cytosol] (activates), DISC [cytosol] (inhibits), CREB [cytosol] (activates), Apoptosis [cytosol] (inhibits), NFKB [cytosol] (activates)
   NFKB positively regulates FLIP [1, 2, 5]. CREB in conjunction with IFNG positively regulates FLIP [1, 3, 4, 5]. DISC negatively regulates FLIP [1, 5]Apoptosis negatively regulates FLIP [1]
- NFAT [cytosol]: level 1 if S_42 = 1 and not (S_48 = 1); otherwise 0
   inputs: PI3K [cytosol] (activates), Apoptosis [cytosol] (inhibits)
   PI3K positively regulates NFAT [1, 2]Apoptosis negatively regulates NFAT.
- IFNG [cytosol]: level 1 if S_14 = 1 and S_36 = 1 and not (S_46 = 1 or S_45 = 1 or S_48 = 1) or S_28 = 1 and S_36 = 1 and not (S_46 = 1 or S_45 = 1 or S_48 = 1) or S_4 = 1 and S_36 = 1 and not (S_46 = 1 or S_45 = 1 or S_48 = 1); otherwise 0
   inputs: IFNGT [cytosol] (activates), IL2 [cytosol] (activates), Stimuli [extracellular] (activates), SMAD [cytosol] (inhibits), P2 [cytosol] (inhibits), IL15 [extracellular] (activates), Apoptosis [cytosol] (inhibits)
   IL15 positively regulates IFNG [1, 4]. IL2 positively regulates IFNG [1, 4].
- sFas [cytosol]: level 1 if S_2 = 1 and S_59 = 1 and not (S_48 = 1); otherwise 0
   inputs: S1P [cytosol] (activates), FasT [cytosol] (activates), Apoptosis [cytosol] (inhibits)
   FasT in conjunction with S1P positively regulates sFas [1, 2]. Apoptosis negatively regulates sFas.
- IL2RAT [cytosol]: level 1 if S_4 = 1 and (S_17 = 1 or S_3 = 1) and not (S_48 = 1); otherwise 0
   inputs: IL2 [cytosol] (activates), NFKB [cytosol] (activates), Apoptosis [cytosol] (inhibits), STAT3 [cytosol] (activates)
   IL2 in conjunction with either STAT3 or NFKB positively regulates IL2RAT [1, 2, 3, 4, 5].Apoptosis negatively regulates IL2RAT.
- RAS [cytosol]: level 1 if S_6 = 1 and not (S_48 = 1 or S_38 = 1) or S_25 = 1 and not (S_48 = 1 or S_38 = 1); otherwise 0
   inputs: PLCG1 [cytosol] (activates), GAP [cytosol] (inhibits), Apoptosis [cytosol] (inhibits), GRB2 [cytosol] (activates)
   GRB2 positively regulates Ras [1, 3]. PLCG1 positively regulates Ras [1, 3].
- S1P [cytosol]: level 1 if S_47 = 1 and not (S_20 = 1 or S_48 = 1); otherwise 0
   inputs: Ceramide [cytosol] (inhibits), SPHK1 [cytosol] (activates), Apoptosis [cytosol] (inhibits)
   SPHK1 positively regulates S1P [1, 2, 3, 5]. Ceramide negatively regulates S1P [1, 4, 5]. Apoptosis negatively regulates S1P.
- CREB [cytosol]: level 1 if S_1 = 1 and S_55 = 1 and not (S_48 = 1); otherwise 0
   inputs: IFNG [cytosol] (activates), ERK [cytosol] (activates), Apoptosis [cytosol] (inhibits)
   ERK positively regulates CREB [1, 3, 4, 5]. IFN positively regulates CREB [1, 2, 5].Apoptosis negatively regulates CREB.